Pathway figure: Proposal of the main molecular signaling pathways by which celecoxib exerts its anti-inflammatory action as a promising strategy in breast cancer therapy
Paper: Targeting inflammation in cancer therapy: from mechanistic insights to emerging therapeutic approaches. Saad Bakrim, et al. J Transl Med. 2025;23(NA). PMC12107871, F5
Automatic matches of the figure's words to Homo sapiens gene names (unchecked): MT-CO1, CD4, TH

Caption: Proposal of the main molecular signaling pathways by which celecoxib exerts its anti-inflammatory action as a promising strategy in breast cancer therapy. By stimulating a wide range of immunosuppressive cells, the COX-2/PGE2 pathway promotes the sustainment of an immunosuppressive TME. The figure illustrates precisely how COX-2/PGE2 hyperactivity is involved in establishing an immunosuppressive TME, as evidenced by the signaling interplay between different cell types in the tumor landscape. Although celecoxib is well regarded for its ability to selectively inhibit COX-2, a key enzyme in the inflammatory mechanism, it has also attracted interest for its cancer-fighting properties, especially concerning cancer pathophysiology and metastasis. As a major mediator of the TME, PGE2 is reduced by celecoxib, which in turn plays a crucial role in controlling tumor biology. Celecoxib directly affects angiogenesis, essential for tumor growth, by inducing a reduction in PGE2 levels. Used alone or in combination with other chemotherapeutic drugs, selective inhibitors of COX-2 signaling such as celecoxib can be an effective partner in the fight against breast cancer. Abbreviations: PGE2, prostaglandin E2; COX, cyclooxygenase; MDSC, myeloid-derived suppressor cells; PD-1, programmed death-1; NK, natural killer; CD, cluster of differentiation; MMPs, matrix metalloproteinases; DCs, dendritic cells; NSAIDs, Non-steroidal anti-inflammatory drugs
